Pathway: L-histidine biosynthesis
Organism: Clostridium kluyveri (strain NBRC 12016)

Class: Amino-acid biosynthesis

Sub-pathway: L-histidine from 5-phospho-alpha-D-ribose 1-diphosphate
Step 1 of 9: ATP phosphoribosyltransferase, gene hisG (CKR_1190), UniProt B9E166, EC 2.4.2.17
  1-(5-phospho-beta-D-ribosyl)-ATP + diphosphate = 5-phospho-alpha-D-ribose 1-diphosphate + ATP [RHEA:18473]
  Location: Cytoplasm
  Evidence for the pathway: by sequence model
Step 4 of 9: 1-(5-phosphoribosyl)-5-[(5-phosphoribosylamino)methylideneamino] imidazole-4-carboxamide isomerase, gene hisA (CKR_1195), UniProt B9E171, EC 5.3.1.16
  1-(5-phospho-beta-D-ribosyl)-5-[(5-phospho-beta-D-ribosylamino)methylideneamino]imidazole-4-carboxamide = 5-[(5-phospho-1-deoxy-D-ribulos-1-ylimino)methylamino]-1-(5-phospho-beta-D-ribosyl)imidazole-4-carboxamide [RHEA:15469]
  Location: Cytoplasm
  Evidence for the pathway: by sequence model
Step 6 of 9: Imidazoleglycerol-phosphate dehydratase, gene hisB (CKR_1193), UniProt B9E169, EC 4.2.1.19
  D-erythro-1-(imidazol-4-yl)glycerol 3-phosphate = 3-(imidazol-4-yl)-2-oxopropyl phosphate + H2O [RHEA:11040]
  Location: Cytoplasm
  Evidence for the pathway: by sequence model
Step 7 of 9: Histidinol-phosphate aminotransferase, gene hisC (CKR_1192), UniProt B9E168, EC 2.6.1.9
  L-histidinol phosphate + 2-oxoglutarate = 3-(imidazol-4-yl)-2-oxopropyl phosphate + L-glutamate [RHEA:23744]
  Cofactors: pyridoxal 5'-phosphate
  Evidence for the pathway: by sequence model
